ALG13: pathway-derived functional interactions
Reactome functional interaction network. Organism: Homo sapiens.

ALG13 is functionally linked, without direction, to [same complex] ALG14.